MNXR150011: protein-omega-N-(ADP-D-ribosyl)-L-arginine ADP-ribosylhydrolase

Reaction: ADP-beta-D-ribose (MNXM1104545) + Protein-L-arginine (MNXM146517) = Protein-omega-N-(ADP-D-ribosyl)-L-arginine (MNXM726746) + H2O (WATER)
Mass and charge balanced.
Compounds:
- ADP-beta-D-ribose (MNXM1104545; chebi:191409), C15H23N5O14P2, charge 0, SMILES NC1=C2N=CN([C@@H]3O[C@H](COP(=O)(O)OP(=O)(O)OC[C@H]4O[C@@H](O)[C@H](O)[C@@H]4O)[C@@H](O)[C@H]3O)C2=NC=N1
- Protein-L-arginine (MNXM146517; keggC:C00613), C7H13N5O2*2, charge 0, SMILES [*]NC(=O)[C@H](CCCNC(=N)N)NC([*])=O
- Protein-omega-N-(ADP-D-ribosyl)-L-arginine (MNXM726746; keggC:C16011), C22H34N10O15P2*2, charge 0, SMILES [*]NC(=O)[C@H](CCCNC(=N)N[C@H]1O[C@H](COP(=O)(O)OP(=O)(O)OC[C@H]2O[C@@H](N3C=NC4=C3N=CN=C4N)[C@H](O)[C@@H]2O)[C@@H](O)[C@H]1O)NC([*])=O
- H2O (WATER; mnx:WATER), H2O, charge 0, SMILES [H]O[H]
EC numbers: 3.2.2.19 ([protein ADP-ribosylarginine] hydrolase)

The same reaction in each source database:
- KEGG R07626 (protein-omega-N-(ADP-D-ribosyl)-L-arginine ADP-ribosylhydrolase): Protein-omega-N-(ADP-D-ribosyl)-L-arginine + H2O <=> ADP-ribose + Protein-L-arginine
